gamma-L-glutamyl-L-glutamyl-[protein] + L-glutamate + ATP = L-glutamyl-gamma-L-glutamyl-L-glutamyl-[protein] + ADP + phosphate + H(+)
Rhea reaction RHEA:69188

Left side:
- gamma-L-glutamyl-L-glutamyl-[protein]: GENERIC:15517; reactive part gamma-L-glutamyl-L-glutamate residue (CHEBI:143622)
- L-glutamate [L-glutamate(1−)]: CHEBI:29985; formula C5H8NO4, charge -1; SMILES [NH3+][C@@H](CCC(=O)[O-])C(=O)[O-]
- ATP [ATP(4−)]: CHEBI:30616; formula C10H12N5O13P3, charge -4; SMILES Nc1ncnc2c1ncn2[C@@H]1O[C@H](COP(=O)([O-])OP(=O)([O-])OP(=O)([O-])[O-])[C@@H](O)[C@H]1O
Right side:
- L-glutamyl-gamma-L-glutamyl-L-glutamyl-[protein]: GENERIC:17638; reactive part L-glutamyl-gamma-L-glutamyl-L-glutamate residue (CHEBI:183054)
- ADP [ADP(3−)]: CHEBI:456216; formula C10H12N5O10P2, charge -3; SMILES Nc1ncnc2c1ncn2[C@@H]1O[C@H](COP(=O)([O-])OP(=O)([O-])[O-])[C@@H](O)[C@H]1O
- phosphate [hydrogenphosphate]: CHEBI:43474; formula HO4P, charge -2; SMILES O=P([O-])([O-])O
- H(+) [hydron]: CHEBI:15378; formula H, charge 1; SMILES [H+]
Reaction SMILES (left to right): *N[C@@H](CCC(=O)N[C@@H](CCC(=O)[O-])C(=O)[O-])C(*)=O.[NH3+][C@@H](CCC(=O)[O-])C(=O)[O-].NC1=NC=NC2=C1N=CN2[C@@H]1O[C@H](COP(=O)([O-])OP(=O)([O-])OP(=O)([O-])[O-])[C@@H](O)[C@H]1O>>*N[C@@H](CCC(=O)N[C@@H](CCC(=O)[O-])C(=O)N[C@@H](CCC(=O)[O-])C(=O)[O-])C(*)=O.NC1=NC=NC2=C1N=CN2[C@@H]1O[C@H](COP(=O)([O-])OP(=O)([O-])[O-])[C@@H](O)[C@H]1O.O=P([O-])([O-])O.[H+]
Status: approved, chemically balanced.
General form of 1 reaction(s):
- gamma-L-glutamyl-L-glutamyl-[tubulin] + L-glutamate + ATP = L-glutamyl-gamma-L-glutamyl-L-glutamyl-[tubulin] + ADP + phosphate + H(+) (RHEA:69200)

Literature: PMID:25957412, PMID:15890843, PMID:17499049, PMID:1720781
